Cellular response to heat stress

Organism: Homo sapiens
Source: Reactome R-HSA-3371556; GO: cellular response to heat (GO:0034605)

In response to exposure to elevated temperature and certain other proteotoxic stimuli (e.g., hypoxia, free radicals) cells activate a number of cytoprotective mechanisms known collectively as "heat shock response". Major aspects of the heat shock response (HSR) are evolutionarily conserved events that allow cells to recover from protein damage induced by stress (Liu XD et al. 1997; Voellmy R & Boellmann F 2007; Shamovsky I & Nudler E 2008; Anckar J & Sistonen L 2011). The main hallmark of HSR is the dramatic alteration of the gene expression pattern. A diverse group of protein genes is induced by the exposure to temperatures 3-5 degrees higher than physiological. Functionally, most of these genes are molecular chaperones that ensure proper protein folding and quality control to maintain cell proteostasis.
At the same time, heat shock-induced phosphorylation of translation initiation factor eIF2alpha leads to the shutdown of the nascent polypeptide synthesis reducing the burden on the chaperone system that has to deal with the increased amount of misfolded and thermally denatured proteins (Duncan RF & Hershey JWB 1989; Sarkar A et al. 2002; Spriggs KA et al. 2010).
The induction of HS gene expression primarily occurs at the level of transcription and is mediated by heat shock transcription factor HSF1(Sarge KD et al. 1993; Baler R et al. 1993). Human cells express five members of HSF protein family: HSF1, HSF2, HSF4, HSFX and HSFY. HSF1 is the master regulator of the heat inducible gene expression (Zuo J et al. 1995; Akerfelt M et al. 2010). HSF2 is activated in response to certain developmental stimuli in addition to being co-activated with HSF1 to provide promoter-specific fine-tuning of the HS response by forming heterotrimers with HSF1 (Ostling P et al. 2007; Sandqvist A et al. 2009). HSF4 lacks the transcription activation domain and acts as a repressor of certain genes during HS (Nakai A et al. 1997; Tanabe M et al. 1999; Kim SA et al. 2012). Two additional family members HSFX and HSFY, which are located on the X and Y chromosomes respectively, remain to be characterized (Bhowmick BK et al. 2006; Shinka T et al. 2004; Kichine E et al. 2012).
Under normal conditions HSF1 is present in both cytoplasm and nucleus in the form of an inactive monomer. The monomeric state of HSF1 is maintained by an intricate network of protein-protein interactions that include the association with HSP90 multichaperone complex, HSP70/HSP40 chaperone machinery, as well as intramolecular interaction of two conserved hydrophobic repeat regions. Monomeric HSF1 is constitutively phosphorylated on Ser303 and Ser 307 by (Zou J et al. 1998; Knauf U et al. 1996; Kline MP & Moromoto RI 1997; Guettouche T et al. 2005). This phosphorylation plays an essential role in ensuring cytoplasmic localization of at least a subpopulation of HSF1 molecules under normal conditions (Wang X et al. 2004).
Exposure to heat and other proteotoxic stimuli results in the release of HSF1 from the inhibitory complex with chaperones and its subsequent trimerization, which is promoted by its interaction with translation elongation factor eEF1A1 (Baler R et al. 1993; Shamovsky I et al. 2006; Herbomel G et al 2013). The trimerization is believed to involve intermolecular interaction between hydrophobic repeats 1-3 leading to the formation of a triple coil structure. Additional stabilization of the HSF1 trimer is provided by the formation of intermolecular S-S bonds between Cys residues in the DNA binding domain (Lu M et al.2008). Trimeric HSF1 is predominantly localized in the nucleus where it binds the specific sequence in the promoter of hsp genes (Sarge KD et al. 1993; Wang Y and Morgan WD 1994). The binding sequence for HSF1 (HSE, heat shock element) contains series of inverted repeats nGAAn in head-to-tail orientation, with at least three elements being required for the high affinity binding. Binding of the HSF1 trimer to the promoter is not sufficient to induce transcription of the gene (Cotto J et al. 1996). In order to do so, HSF1 needs to undergo inducible phosphorylation on specific Ser residues such as Ser230, Ser326. This phosphorylated form of HSF1 trimer is capable of increasing the promoter initiation rate. HSF1 bound to DNA promotes recruiting components of the transcription mediator complex and relieving promoter-proximal pause of RNA polymerase II through its interaction with TFIIH transcription factor (Yuan CX & Gurley WB 2000).
HSF1 activation is regulated in a precise and tight manner at multiple levels (Zuo J et al. 1995; Cotto J et al. 1996). This allows fast and robust activation of HS response to minimize proteotoxic effects of the stress. The exact set of HSF1 inducible genes is probably cell type specific. Moreover, cells in different pathophysiological states will display different but overlapping profile of HS inducible genes.
PMID: 8455624, 14972793, 17183480, 10488131, 21417720, 8972228, 7623826, 20628411, 15044259, 19129477, 9351828, 16554823, 8441385, 23861773, 2793930, 9727490, 21792930, 17213196, 18457423, 11005381, 22158087, 20965418

Part of: Cellular responses to stress
Sub-pathways:
- HSF1-dependent transactivation
- HSF1 activation
- Regulation of HSF1-mediated heat shock response

Members (sub-pathways included) (103): AAAS, AKT1S1, ATM, ATR, BAG1, BAG2, BAG3, BAG4, BAG5, CAMK2A, CAMK2B, CAMK2D, CAMK2G, CCAR2, COL4A6, CREBBP, CRYAB, CRYBA4, DEDD2, DNAJB1, DNAJB6, DNAJC2, DNAJC7, EEF1A1, EP300, FKBP4, GML, GSK3B, HDAC6, HIKESHI, HSBP1, HSBP2, HSF1, HSP90AA1, HSP90AB1, HSPA12A, HSPA12B, HSPA13, HSPA14, HSPA1A, HSPA1B, HSPA1L, HSPA2, HSPA4, HSPA4L, HSPA5, HSPA6, HSPA7, HSPA8, HSPA9, HSPB1, HSPB2, HSPB8, HSPH1, MAPK1, MAPK3, MAPKAPK2, MLST8, MRPL18, MTOR, NDC1, NUP107, NUP133, NUP153, NUP155, NUP160, NUP188, NUP205, NUP210, NUP214, NUP35, NUP37, NUP42, NUP43, NUP50, NUP54, NUP58, NUP62, NUP85, NUP88, NUP93, NUP98, POM121, POM121C, PTGES3, RAE1, RANBP2, RLN1, RPA1, RPA2, RPA3, RPS19BP1, RPTOR, SEC13, SEH1L, SERPINH1, SIRT1, ST13, TNFRSF21, TPR, UBB, VCP, YWHAE